EC 1.1.5.2: glucose 1-dehydrogenase (PQQ, quinone) (BRENDA) (part 5 of 8)

kcat (continued):
- 225 s-1 for alpha-D-lactose (pH 7.5, 70°C, mutant enzyme Y156K); Thermus thermophilus [Kim 2016]
- 226 s-1 for cellobiose (recombinant mutant D167E/N452T, pH 7.0); Acinetobacter calcoaceticus [Igarashi 2004a]
- 227.2 s-1 for D-glucose (mutant enzyme Q219N/F220K, in 42 mM sodium phosphate buffer pH 7.5 at 37°C); Sorangium cellulosum [Hofer 2011]
- 2270 s-1 for maltotriose; Escherichia coli [Southall 2006]
- 232 s-1 for D-galactose (recombinant wild-type isozyme PQQGDH-B, pH 7.0); Acinetobacter calcoaceticus [Igarashi 2004a]
- 232 s-1 for D-galactose (wild-type isozyme PQQGDH-B, pH 7.0, 25°C); Escherichia coli [Sode 2002]
- 2509 s-1 for allose (recombinant wild-type isozyme PQQGDH-B, pH 7.0); Acinetobacter calcoaceticus [Igarashi 2004a]
- 2509 s-1 for allose (wild-type isozyme PQQGDH-B, pH 7.0, 25°C); Escherichia coli [Sode 2002]
- 260 s-1 for D-ribose (pH 7.5, 70°C, wild-type enzyme); Thermus thermophilus [Kim 2016]
- 261 s-1 for D-mannose (pH 7.5, 70°C, mutant enzyme Y156K); Thermus thermophilus [Kim 2016]
- 265 s-1 for D-mannose (pH 7.5, 70°C, mutant enzyme Y156A); Thermus thermophilus [Kim 2016]
- 267 s-1 for D-mannose (pH 7.0, wild-type enzyme); Acinetobacter calcoaceticus [Igarashi 1999]
- 282 s-1 for alpha-D-lactose (pH 7.5, 70°C, mutant enzyme Y156A); Thermus thermophilus [Kim 2016]
- 2870 s-1 for maltose; Escherichia coli [Southall 2006]
- 3.1 s-1 for D-mannose (in 50 mM Bis-Tris propane (pH 8.0), at 50°C); Pyrobaculum aerophilum [Sakuraba 2010]
- 3.2 s-1 for D-xylose (in 50 mM Bis-Tris propane (pH 8.0), at 50°C); Pyrobaculum aerophilum [Sakuraba 2010]
- 3011 s-1 for 3-O-methyl-D-glucose (recombinant wild-type isozyme PQQGDH-B, pH 7.0); Acinetobacter calcoaceticus [Igarashi 2004a]
- 3011 s-1 for 3-O-methyl-D-glucose (wild-type isozyme PQQGDH-B, pH 7.0, 25°C); Escherichia coli [Sode 2002]
- 305 s-1 for D-xylose (pH 7.5, 70°C, mutant enzyme Y156A); Thermus thermophilus [Kim 2016]
- 305.9 s-1 for D-glucose (mutant enzyme Q219E/F220E, in 42 mM sodium phosphate buffer pH 7.5 at 37°C); Sorangium cellulosum [Hofer 2011]
- 3070 s-1 for D-glucose (pH 7.0, mutant enzyme E277K); Acinetobacter calcoaceticus [Igarashi 1999]
- 316 s-1 for D-glucose (pH 7.5, 70°C, mutant enzyme Y156K); Thermus thermophilus [Kim 2016]
- 3178 s-1 for D-glucose (recombinant cytochrome c-fusion protein, pH 7.0); Acinetobacter calcoaceticus [Okuda 2004]
- 3200 s-1 for 3-O-methyl-D-glucose (pH 7.0, mutant enzyme E277K); Acinetobacter calcoaceticus [Igarashi 1999]
- 331 s-1 for 2-deoxy-D-glucose (pH 7.0, wild-type enzyme); Acinetobacter calcoaceticus [Igarashi 1999]
- 3360 s-1 for D-glucose; Escherichia coli [Southall 2006]
- 339 s-1 for D-glucose (pH 7.5, 70°C, mutant enzyme Y156A); Thermus thermophilus [Kim 2016]
- 341.6 s-1 for D-glucose (mutant enzyme Q126R, in 42 mM sodium phosphate buffer pH 7.5 at 37°C); Sorangium cellulosum [Hofer 2011]
- 3440 s-1 for D-glucose (pH 7.0, wild-type enzyme); Acinetobacter calcoaceticus [Igarashi 1999]
- 363 s-1 for maltotriose (pH 7.5, 70°C, mutant enzyme Y156K); Thermus thermophilus [Kim 2016]
- 3778 s-1 for D-glucose (recombinant Arg-tagged enzyme, pH 7.0); Acinetobacter calcoaceticus [Igarashi 2004b]
- 38 s-1 for mannitol (pH 7.5, 70°C, wild-type enzyme); Thermus thermophilus [Kim 2016]
- 3860 s-1 for D-glucose (recombinant wild-type isozyme PQQGDH-B, pH 7.0); Acinetobacter calcoaceticus [Igarashi 2004a]
- 3860 s-1 for D-glucose (wild-type isozyme PQQGDH-B, pH 7.0, 25°C); Escherichia coli [Sode 2002]
- 4.1 s-1 for D-glucose (in 50 mM Bis-Tris propane (pH 8.0), at 50°C); Pyrobaculum aerophilum [Sakuraba 2010]
- 4.3 s-1 for D-galactose (in 50 mM Bis-Tris propane (pH 8.0), at 50°C); Pyrobaculum aerophilum [Sakuraba 2010]
- 436 s-1 for maltose (recombinant mutant D167E, pH 7.0); Acinetobacter calcoaceticus [Igarashi 2004a]
- 4424 s-1 for D-glucose (recombinant chimeric mutant enzyme, pH 7.0); Acinetobacter calcoaceticus [Igarashi 2004b]
- 445.1 s-1 for D-glucose (mutant enzyme Q126S, in 42 mM sodium phosphate buffer pH 7.5 at 37°C); Sorangium cellulosum [Hofer 2011]
- 4560 s-1 for D-allose (pH 7.0, mutant enzyme E277K); Acinetobacter calcoaceticus [Igarashi 1999]
- 478 s-1 for lactose (recombinant mutant D167E, pH 7.0); Acinetobacter calcoaceticus [Igarashi 2004a]
- 541 s-1 for 3-O-methyl-D-glucose (recombinant mutant D167E, pH 7.0); Acinetobacter calcoaceticus [Igarashi 2004a]
- 558 s-1 for allose (recombinant mutant D167E, pH 7.0); Acinetobacter calcoaceticus [Igarashi 2004a]
- 574 s-1 for lactose (N462H mutant isozyme PQQGDH-B, pH 7.0, 25°C); Escherichia coli [Sode 2002]
- 588 s-1 for maltose (N462H mutant isozyme PQQGDH-B, pH 7.0, 25°C); Escherichia coli [Sode 2002]
- 630 s-1 for D-galactose (pH 7.0, mutant enzyme E277K); Acinetobacter calcoaceticus [Igarashi 1999]
- 65 s-1 for maltose (recombinant mutant D167E/N452T, pH 7.0); Acinetobacter calcoaceticus [Igarashi 2004a]
- 669 s-1 for lactose (pH 7.0, wild-type enzyme); Acinetobacter calcoaceticus [Igarashi 1999]
- 678 s-1 for D-xylose (pH 7.0, mutant enzyme E277K); Acinetobacter calcoaceticus [Igarashi 1999]
- 69 s-1 for 2-deoxy-D-glucose (pH 7.5, 70°C, mutant enzyme Y156A); Thermus thermophilus [Kim 2016]
- 69 s-1 for D-galactose (N462H mutant isozyme PQQGDH-B, pH 7.0, 25°C); Escherichia coli [Sode 2002]
- 715 s-1 for D-ribose (pH 7.5, 70°C, mutant enzyme Y156K); Thermus thermophilus [Kim 2016]
- 72 s-1 for D-galactose (N452T mutant isozyme PQQGDH-B, pH 7.0, 25°C); Escherichia coli [Sode 2002]
- 72 s-1 for D-galactose (recombinant mutant N452T, pH 7.0); Acinetobacter calcoaceticus [Igarashi 2004a]
- 73 s-1 for allose (recombinant mutant D167E/N452T, pH 7.0); Acinetobacter calcoaceticus [Igarashi 2004a]
- 76 s-1 for methanol (pH 7.5, 70°C, wild-type enzyme); Thermus thermophilus [Kim 2016]
- 772 s-1 for maltotriose (pH 7.5, 70°C, wild-type enzyme); Thermus thermophilus [Kim 2016]
- 785 s-1 for maltose (pH 7.0, wild-type enzyme); Acinetobacter calcoaceticus [Igarashi 1999]
- 822 s-1 for maltotriose (pH 7.5, 70°C, mutant enzyme Y156A); Thermus thermophilus [Kim 2016]
- 823 s-1 for D-galactose (pH 7.5, 70°C, wild-type enzyme); Thermus thermophilus [Kim 2016]
- 861 s-1 for D-mannose (pH 7.0, mutant enzyme E277K); Acinetobacter calcoaceticus [Igarashi 1999]
- 89 s-1 for D-galactose (recombinant mutant D167E/N452T, pH 7.0); Acinetobacter calcoaceticus [Igarashi 2004a]
- 949 s-1 for allose (N452T mutant isozyme PQQGDH-B, pH 7.0, 25°C); Escherichia coli [Sode 2002]
- 949 s-1 for allose (recombinant mutant N452T, pH 7.0); Acinetobacter calcoaceticus [Igarashi 2004a]

kcat/KM:
- 0.173 mM-1 s-1 for xylitol (pH 7.5, 70°C, wild-type enzyme); Thermus thermophilus [Kim 2016]
- 0.24 mM-1 s-1 for D-Lyxose (pH and temperature not specified in the publication); Acinetobacter calcoaceticus [Stredansky 2013]
- 0.343 mM-1 s-1 for alpha-D-lactose (pH 7.5, 70°C, mutant enzyme Y156K); Thermus thermophilus [Kim 2016]
- 0.414 mM-1 s-1 for mannitol (pH 7.5, 70°C, wild-type enzyme); Thermus thermophilus [Kim 2016]
- 0.417 mM-1 s-1 for D-galactose (pH 7.5, 70°C, mutant enzyme Y156A); Thermus thermophilus [Kim 2016]
- 0.439 mM-1 s-1 for alpha-D-lactose (pH 7.5, 70°C, mutant enzyme Y156A); Thermus thermophilus [Kim 2016]
- 0.5 mM-1 s-1 for maltose (pH 7.5, 70°C, mutant enzyme Y156A); Thermus thermophilus [Kim 2016]
- 0.506 mM-1 s-1 for methanol (pH 7.5, 70°C, wild-type enzyme); Thermus thermophilus [Kim 2016]
- 0.527 mM-1 s-1 for D-cellobiose (pH 7.5, 70°C, mutant enzyme Y156A); Thermus thermophilus [Kim 2016]
- 0.654 mM-1 s-1 for maltose (pH 7.5, 70°C, mutant enzyme Y156K); Thermus thermophilus [Kim 2016]
- 0.68 mM-1 s-1 for ethanol (pH 7.5, 70°C, wild-type enzyme); Thermus thermophilus [Kim 2016]
- 0.699 mM-1 s-1 for D-xylose (pH 7.5, 70°C, mutant enzyme Y156A); Thermus thermophilus [Kim 2016]
- 0.719 mM-1 s-1 for D-glucose (pH 7.5, 70°C, mutant enzyme Y156A); Thermus thermophilus [Kim 2016]
- 0.796 mM-1 s-1 for L-arabinose (pH 7.5, 70°C, mutant enzyme Y156A); Thermus thermophilus [Kim 2016]
- 0.808 mM-1 s-1 for D-cellobiose (pH 7.5, 70°C, mutant enzyme Y156K); Thermus thermophilus [Kim 2016]
- 0.872 mM-1 s-1 for D-xylose (pH 7.5, 70°C, mutant enzyme Y156K); Thermus thermophilus [Kim 2016]
- 0.903 mM-1 s-1 for 2-deoxy-D-glucose (pH 7.5, 70°C, mutant enzyme Y156K); Thermus thermophilus [Kim 2016]
- 0.921 mM-1 s-1 for 2-deoxy-D-glucose (pH 7.5, 70°C, mutant enzyme Y156A); Thermus thermophilus [Kim 2016]
- 0.952 mM-1 s-1 for D-galactose (pH 7.5, 70°C, mutant enzyme Y156K); Thermus thermophilus [Kim 2016]
- 1.079 mM-1 s-1 for L-arabinose (pH 7.5, 70°C, mutant enzyme Y156K); Thermus thermophilus [Kim 2016]
- 1.287 mM-1 s-1 for D-glucose (pH 7.5, 70°C, mutant enzyme Y156K); Thermus thermophilus [Kim 2016]
- 1.366 mM-1 s-1 for maltotriose (pH 7.5, 70°C, mutant enzyme Y156A); Thermus thermophilus [Kim 2016]
- 1.61 mM-1 s-1 for D-mannose (pH 7.5, 70°C, mutant enzyme Y156K); Thermus thermophilus [Kim 2016]
- 1.631 mM-1 s-1 for D-ribose (pH 7.5, 70°C, mutant enzyme Y156K); Thermus thermophilus [Kim 2016]
- 1.858 mM-1 s-1 for D-mannose (pH 7.5, 70°C, mutant enzyme Y156A); Thermus thermophilus [Kim 2016]
- 10.28 mM-1 s-1 for alpha-D-lactose (pH 7.5, 70°C, wild-type enzyme); Thermus thermophilus [Kim 2016]
- 10.972 mM-1 s-1 for L-arabinose (pH 7.5, 70°C, wild-type enzyme); Thermus thermophilus [Kim 2016]
- 1080 mM-1 s-1 for cellobiose (pH and temperature not specified in the publication); Acinetobacter calcoaceticus [Stredansky 2013]
- 11 mM-1 s-1 for D-ribose (pH and temperature not specified in the publication); Acinetobacter calcoaceticus [Stredansky 2013]
- 11 mM-1 s-1 for melibiose (pH and temperature not specified in the publication); Acinetobacter calcoaceticus [Stredansky 2013]
- 11000 mM-1 s-1 for D-galactose (in 50 mM Bis-Tris propane (pH 8.0), at 50°C); Pyrobaculum aerophilum [Sakuraba 2010]
- 12.011 mM-1 s-1 for D-xylose (pH 7.5, 70°C, wild-type enzyme); Thermus thermophilus [Kim 2016]
- 12.518 mM-1 s-1 for D-mannose (pH 7.5, 70°C, wild-type enzyme); Thermus thermophilus [Kim 2016]
- 12.989 mM-1 s-1 for D-glucosamine (pH 7.5, 70°C, wild-type enzyme); Thermus thermophilus [Kim 2016]
- 14.893 mM-1 s-1 for D-cellobiose (pH 7.5, 70°C, wild-type enzyme); Thermus thermophilus [Kim 2016]
- 1450 mM-1 s-1 for L-arabinose (pH and temperature not specified in the publication); Acinetobacter calcoaceticus [Stredansky 2013]
- 146.6 mM-1 s-1 for D-glucose (mutant enzyme Q219K/F220K, in 42 mM sodium phosphate buffer pH 7.5 at 37°C); Sorangium cellulosum [Hofer 2011]
- 1470 mM-1 s-1 for D-allose (pH and temperature not specified in the publication); Acinetobacter calcoaceticus [Stredansky 2013]
- 150 mM-1 s-1 for D-galactose (pH and temperature not specified in the publication); Acinetobacter calcoaceticus [Stredansky 2013]
- 16.8 mM-1 s-1 for D-glucose (mutant enzyme Q219K/F220C, in 42 mM sodium phosphate buffer pH 7.5 at 37°C); Sorangium cellulosum [Hofer 2011]
- 1700 mM-1 s-1 for D-glucose (pH and temperature not specified in the publication); Acinetobacter calcoaceticus [Stredansky 2013]
- 1700 mM-1 s-1 for D-ribose (in 50 mM Bis-Tris propane (pH 8.0), at 50°C); Pyrobaculum aerophilum [Sakuraba 2010]
- 18 mM-1 s-1 for D-glucose (mutant enzyme Q126E, in 42 mM sodium phosphate buffer pH 7.5 at 37°C); Sorangium cellulosum [Hofer 2011]
- 1860 mM-1 s-1 for D-glucose (at pH 7.0 and 25°C); Gluconacetobacter diazotrophicus [Sara-Paez 2015]
- 19.7 mM-1 s-1 for D-glucose (mutant enzyme Q126S, in 42 mM sodium phosphate buffer pH 7.5 at 37°C); Sorangium cellulosum [Hofer 2011]
- 2.062 mM-1 s-1 for D-ribose (pH 7.5, 70°C, wild-type enzyme); Thermus thermophilus [Kim 2016]
- 2.283 mM-1 s-1 for maltotriose (pH 7.5, 70°C, mutant enzyme Y156K); Thermus thermophilus [Kim 2016]
- 2.543 mM-1 s-1 for D-glucose 6-phosphate (pH 7.5, 70°C, wild-type enzyme); Thermus thermophilus [Kim 2016]
- 2.724 mM-1 s-1 for D-ribose (pH 7.5, 70°C, mutant enzyme Y156A); Thermus thermophilus [Kim 2016]
- 21.7 mM-1 s-1 for D-glucose (mutant enzyme Q219N/F220K, in 42 mM sodium phosphate buffer pH 7.5 at 37°C); Sorangium cellulosum [Hofer 2011]
- 2100 mM-1 s-1 for D-glucose (pH 7.0, temperature not specified in the publication, wild-type enzyme); Acinetobacter calcoaceticus [Durand 2011]
- 27 mM-1 s-1 for D-glucose (mutant enzyme Q219E/F220E, in 42 mM sodium phosphate buffer pH 7.5 at 37°C); Sorangium cellulosum [Hofer 2011]
- 29.483 mM-1 s-1 for 2-deoxy-D-glucose (pH 7.5, 70°C, wild-type enzyme); Thermus thermophilus [Kim 2016]
- 2900 mM-1 s-1 for D-cellobiose (in 50 mM Bis-Tris propane (pH 8.0), at 50°C); Pyrobaculum aerophilum [Sakuraba 2010]
- 3400 mM-1 s-1 for D-mannose (in 50 mM Bis-Tris propane (pH 8.0), at 50°C); Pyrobaculum aerophilum [Sakuraba 2010]
- 360 mM-1 s-1 for 2-deoxy-D-glucose (at pH 7.0 and 25°C); Gluconacetobacter diazotrophicus [Sara-Paez 2015]
- 3900 mM-1 s-1 for maltose (in 50 mM Bis-ris propane (pH 8.0), at 50°C); Pyrobaculum aerophilum [Sakuraba 2010]
- 4 mM-1 s-1 for D-galactose (at pH 7.0 and 25°C); Gluconacetobacter diazotrophicus [Sara-Paez 2015]
- 400 mM-1 s-1 for D-fructose (in 50 mM Bis-Tris propane (pH 8.0), at 50°C); Pyrobaculum aerophilum [Sakuraba 2010]
- 4100 mM-1 s-1 for L-arabinose (in 50 mM Bis-Tris propane (pH 8.0), at 50°C); Pyrobaculum aerophilum [Sakuraba 2010]
- 46 mM-1 s-1 for D-xylose (pH and temperature not specified in the publication); Acinetobacter calcoaceticus [Stredansky 2013]
- 5.021 mM-1 s-1 for D-glucose (pH 7.5, 70°C, wild-type enzyme); Thermus thermophilus [Kim 2016]
- 5.727 mM-1 s-1 for D-glucosamine (pH 7.5, 70°C, mutant enzyme Y156A); Thermus thermophilus [Kim 2016]
- 50 mM-1 s-1 for D-mannose (pH and temperature not specified in the publication); Acinetobacter calcoaceticus [Stredansky 2013]
- 6.012 mM-1 s-1 for maltose (pH 7.5, 70°C, wild-type enzyme); Thermus thermophilus [Kim 2016]
- 6.16 mM-1 s-1 for maltotriose (pH 7.5, 70°C, wild-type enzyme); Thermus thermophilus [Kim 2016]
- 6100 mM-1 s-1 for D-glucose (in 50 mM Bis-Tris propane (pH 8.0), at 50°C); Pyrobaculum aerophilum [Sakuraba 2010]
- 6500 mM-1 s-1 for D-xylose (in 50 mM Bis-Tris propane (pH 8.0), at 50°C); Pyrobaculum aerophilum [Sakuraba 2010]
- 7.488 mM-1 s-1 for D-galactose (pH 7.5, 70°C, wild-type enzyme); Thermus thermophilus [Kim 2016]
- 744 mM-1 s-1 for D-glucose (wild type enzyme, in 42 mM sodium phosphate buffer pH 7.5 at 37°C); Sorangium cellulosum [Hofer 2011]
- 790 mM-1 s-1 for lactose (pH and temperature not specified in the publication); Acinetobacter calcoaceticus [Stredansky 2013]
- 8.2 mM-1 s-1 for D-glucose (mutant enzyme Q126R, in 42 mM sodium phosphate buffer pH 7.5 at 37°C); Sorangium cellulosum [Hofer 2011]
- 8.696 mM-1 s-1 for D-glucosamine (pH 7.5, 70°C, mutant enzyme Y156K); Thermus thermophilus [Kim 2016]
- 800 mM-1 s-1 for maltose (pH and temperature not specified in the publication); Acinetobacter calcoaceticus [Stredansky 2013]

Specific activity:
- gluconate production and analysis of whole cells; Gluconobacter oxydans [Meyer 2013]
- 0.00245 µmol/min/mg (native enzyme in cells of strain SC17(0), pH 6.5, temperature not specified in the publication); Pantoea ananatis [Andreeva 2011]
- 0.008 µmol/min/mg; Pseudomonas fluorescens [Buch 2008]
- 0.0197 µmol/min/mg (native enzyme in cells of strain SC17(0) in presence of 0.01 mM pyrroloquinoline quinone, pH 6.5, temperature not specified in the publication); Pantoea ananatis [Andreeva 2011]
- 0.037 µmol/min/mg (cells grown on a phosphate-sufficient minimal medium M9); Pseudomonas aeruginosa [Buch 2008]
- 0.058 µmol/min/mg (cells grown on a phosphate-deficient medium TRP); Pseudomonas aeruginosa [Buch 2008]
- 0.5 µmol/min/mg (crude extract, at pH 5.0 and 45°C); Arthrobacter globiformis [Xue 2015]
- 0.77 µmol/min/mg (purified enzyme,in 50 mM BisTris propane (pH 8.0), at 50°C); Pyrobaculum aerophilum [Sakuraba 2010]
- 112 µmol/min/mg (with D-galactose, at pH 7.0 and 25°C); Gluconacetobacter diazotrophicus [Sara-Paez 2015]
- 12 µmol/min/mg (purified enzyme); Erwinia sp. [Ivanova 2003]
- 12 µmol/min/mg (purified native m-GDH); Erwinia sp. [Laurinavicius 2003]
- 126 µmol/min/mg (with 2-deoxy-D-glucose, at pH 7.0 and 25°C); Gluconacetobacter diazotrophicus [Sara-Paez 2015]
- 130 µmol/min/mg (with D-glucose, at pH 7.0 and 25°C); Gluconacetobacter diazotrophicus [Sara-Paez 2015]
- 150 µmol/min/mg; Escherichia coli [Elias 2001]
- 150 µmol/min/mg (purified recombinant Strep-tagged enzyme, pH 6.0, 25°C); Gluconobacter oxydans [Meyer 2013]
- 211 µmol/min/mg; Escherichia coli [Yamada 1993]
- 2209 µmol/min/mg (soluble enzyme form); Acinetobacter calcoaceticus [Matsushita 1989c]
- 250 µmol/min/mg (purified native s-GDH); Acinetobacter calcoaceticus [Laurinavicius 2003]
- 2500 µmol/min/mg (mutant N340F/Y418I); Acinetobacter calcoaceticus [Tanaka 2005]
- 2600 µmol/min/mg; Acinetobacter calcoaceticus [Geiger 1986]
- 2642 µmol/min/mg (purified recombinant mutant chimeric isozyme PQQGDH-B); Acinetobacter calcoaceticus [Igarashi 2004b]
- 2800 µmol/min/mg (mutant T416V/T417V); Acinetobacter calcoaceticus [Tanaka 2005]
- 3030 µmol/min/mg (wild-type isozyme PQQGDH-B); Acinetobacter calcoaceticus [Tanaka 2005]
- 3100 µmol/min/mg (mutant N340F/Y418F); Acinetobacter calcoaceticus [Tanaka 2005]
- 35 µmol/min/mg; Gluconobacter oxydans [Ameyama 1981]
- 386 µmol/min/mg; Pseudomonas fluorescens [Matsushita 1982a]
- 4512 µmol/min/mg (purified recombinant Arg-tagged isozyme PQQGDH-B); Acinetobacter calcoaceticus [Igarashi 2004b]
- 4610 µmol/min/mg (purified recombinant wild-type isozyme PQQGDH-B); Acinetobacter calcoaceticus [Igarashi 2004b]
- 5080 µmol/min/mg (purified recombinant isozyme PQQGDH-B); Acinetobacter calcoaceticus [Yoshida 2002]
- 570 µmol/min/mg (membrane bound enzyme form); Acinetobacter calcoaceticus [Matsushita 1989c]
- 5811 µmol/min/mg (purified recombinant His-tagged enzyme, pH 7.0, 25°C); Acinetobacter calcoaceticus [Yu 2012]
- 612 µmol/min/mg; Acinetobacter calcoaceticus [Oubrie 1999b]
- 616 µmol/min/mg; Gluconobacter oxydans [Matsushita 1989a]
- 640 µmol/min/mg; Acinetobacter calcoaceticus [Dokter 1986]
- 7400 µmol/min/mg (recombinant enzyme); Acinetobacter calcoaceticus [Olsthoorn 1996]
- 88.1 µmol/min/mg (after 183.5fold purification, at pH 5.0 and 45°C); Arthrobacter globiformis [Xue 2015]

Function:
- the purified recombinant PQQGDH shows thermal stability and substrate specificity as the native enzyme; Acinetobacter calcoaceticus [Yu 2012]
- malfunction alfalfa plants inoculated with RmH580, a Sinorhizobium meliloti gcd mutant strain show a delay in nodule emergence and a reduced ability for nodulation at various inoculum dosages. Mutant RmH580 strain is also deficient in its competitive ability. In coinoculation experiments a mutant/wild-type inoculum ratio higher than 100:1 is necessary to obtain an equal ratio of nodule occupancy. PQQ-linked GCD is required by Sinorhizobium meliloti for optimal nodulation efficiency and competitiveness on alfalfa roots Sinorhizobium meliloti; Sinorhizobium meliloti [Bernardelli 2008]
- metabolism (mineral phosphate solubilization is mediated by mGDH); Acinetobacter sp. SK2 [Bharwad 2020]
- metabolism (modulation of enzyme activity (mGDH) affects glucose oxidation which shows profound impact on mineral phosphate solubilization phenotype); Acinetobacter sp. SK2 [Bharwad 2020]
- physiological function (GDH activity plays a role in the solubilization of mineral phosphorus); Acinetobacter calcoaceticus [Lisdat 2020]
- physiological function (enzymatic analysis of purified mGDH from cells defective in synthesis of ubiquinone and/or menaquinone reveal that quinone-free mGDH has very low levels of activity of glucose dehydrogenase and UQ2 reductase compared with those of ubiquinone-bearing mGDH, both activities are increased by reconstitution with ubuquinone1. mGDH utilizes both menaquinone and ubiquinone as a bound quinine. Bound menaquinone occurs in a fashion similar to that of bound ubiquinone in the mGDH molecule and functions as an electron acceptor from pyrrolo quinoline quinone); Escherichia coli [Mustafa 2008a]
- physiological function (essential role of pqqABCDEF in pyrroloquinoline quinone biosynthesis); Pantoea ananatis [Andreeva 2011]
- physiological function (in N-fixing Acetobacter diazotrophicus the enzyme (m-GDH) plays a role in energy supply when the cells are grown under N-fixing conditions); Gluconacetobacter diazotrophicus [Lisdat 2020]
- physiological function (in some species the enzyme is involved in an additional route in energy transduction, in others it can be a dominating one); Acinetobacter calcoaceticus [Lisdat 2020]
- physiological function (multiple genetic loci involved in quinoprotein glucose dehydrogenase activity are required for glucose inhibition of prodigiosin production, including pyrroloquinoline quinone and ubiquinone biosynthetic genes. The enzymatic products of GDH activity are involved in the inhibitory effect. D-Glucono-1,5-lactone and D-gluconic acid, but not D-gluconate, are able to inhibit prodigiosin production. Oxidation of D-glucose by quinoprotein GDH initiates a reduction in pH that inhibits prodigiosin production through transcriptional control of the prodigiosin biosynthetic operon); Serratia marcescens [Fender 2012]
- physiological function (pulse radiolysis analysis reveal that the bound ubiquinone exists very close to pyrroloquinoline quinone at a distance of 11-13 A. Studies on mGDH mutants with substitutions for amino acid residues around pyrroloquinoline quinone show that Asp-466 and Lys-493, which are crucial for catalytic activity, interact with bound ubiquinone. It is proposed that the bound ubiquinone is involved in the catalytic reaction in addition to the intramolecular electron transfer in mGDH); Escherichia coli [Mustafa 2008b]

Expression:
- down-regulated (repression of the enzyme (mGDH) activity in the presence of succinate); Acinetobacter sp. SK2 [Bharwad 2020]
- Sinorhizobium meliloti Using a Sinorhizobium meliloti strain carrying a gcd–lacZ transcriptional fusion, gcd expression is detected from very early stages of plant–bacteria interactions, at the rhizosphere level, and during further stages of nodule development additional information; Sinorhizobium meliloti [Bernardelli 2008]

Localisation:
- there are two types of PQQGDH, the membrane-bound glucose dehydrogenase and the soluble glucose dehydrogenase; Acinetobacter calcoaceticus [Yu 2012]
- cytoplasm (soluble enzyme sGDH); Acinetobacter calcoaceticus [Oubrie 2003, Yamada 2003, Reddy 2004]
- cytoplasmic membrane (outer surface of the cytoplasmic membrane); Escherichia coli, Pseudomonas fluorescens [Matsushita 1986, Matsushita 1982a, Matsushita 1982b]
- membrane; Gluconobacter oxydans, Acinetobacter calcoaceticus, Acetobacter aceti, Pseudomonas aeruginosa, Klebsiella pneumoniae, Escherichia coli, Pantoea ananatis, Arthrobacter globiformis, Gluconacetobacter diazotrophicus [Matsushita 1989a, Matsushita 1989b, Matsushita 1986, Cozier 1999, James 2003, Mustafa 2008a, Sashidhar 2010, Andreeva 2011, Xue 2015, Sara-Paez 2015]
- membrane (bound enzyme m-GDH); Erwinia sp. [Laurinavicius 2003]
- membrane (bound to); Pseudomonas fluorescens, Escherichia coli [Matsushita 1982a, Matsushita 1982b, Elias 2001, Iswantini 2000]
- membrane (bound, enzyme mGDH); Escherichia coli [Yamada 2003]
- membrane (enzyme exists as a soluble form and a membrane-bound form); Acinetobacter calcoaceticus [Matsushita 1989c]
- membrane (enzyme mGDH); Acinetobacter calcoaceticus [Reddy 2004]
- membrane (inner membrane, the enzyme has a ubiquinone reacting site close to the periplasmic side of the membrane, and thus its electron transfer to ubiquinone appears to be incapable of forming a proton electrochemical gradient across the inner membrane); Escherichia coli [Yamada 1993]
- membrane (isozyme PQQGDH-A); Acinetobacter calcoaceticus [Yoshida 2002]
- membrane (isozyme mPQQGDH); Acinetobacter calcoaceticus [Yu 2012]
- membrane (it is likely that the C-terminal periplasmic domain of glucose dehydrogenase possesses a ubiquinone-reacting site and transfers electrons directly to ubiquinone); Escherichia coli [Elias 2001]
- membrane (membrane-bound enzyme form mGDH); Acinetobacter sp. SK2 [Bharwad 2020]
- membrane (membrane-bound, enzyme GDH1); Pseudomonas taetrolens [Oh 2020]
- membrane (outer surface of cytoplasmic membrane); Escherichia coli [Matsushita 1986]
- membrane (outer surface of the cytoplasmic membrane); Gluconacetobacter diazotrophicus, Acinetobacter calcoaceticus [Lisdat 2020]
- membrane (the enzyme is a membrane integral quinoprotein); Gluconobacter oxydans [Meyer 2013]
- periplasm; Sinorhizobium meliloti, Rhizobium tropici, Acinetobacter calcoaceticus, Escherichia coli, Pseudomonas putida [Bernardelli 2001, Olsthoorn 1996, James 2003, Yoshida 2002, An 2016, Babanova 2014]
- periplasm (soluble isozyme sPQQGDH); Acinetobacter calcoaceticus [Yu 2012]
- periplasmic space; Gluconacetobacter diazotrophicus, Acinetobacter calcoaceticus [Lisdat 2020]

References:
[Geiger 1986] Geiger, O.; Goerisch, H. Crystalline quinoprotein glucose dehydrogenase from Acinetobacter calcoaceticus (1986), Biochemistry, 25, 6043-6048.
[Dokter 1986] Dokter, P.; Frank, J.; Duine, J.A. Purification and characterization of quinoprotein glucose dehydrogenase from Acinetobacter calcoaceticus L.M.D. 79.41 (1986), Biochem. J., 239, 163-167.
[Matsushita 1989a] Matsushita, K.; Shinagawa, E.; Adachi, O.; Amiyama, M. Reactivity with ubiquinone of quinoprotein D-glucose dehydrogenase from Gluconobacter suboxydans (1989), J. Biochem., 105, 633-637.
[Matsushita 1989b] Matsushita, K.; Shinagawa, E.; Adachi, O.; Ameyama, M. Quinoprotein D-glucose dehydrogenase of the Acinetobacter calcoaceticus respiratory chain: membrane-bound and soluble forms are different molecular species (1989), Biochemistry, 28, 6276-6280.
[Matsushita 1989c] Matsushita, K.; Shinagawa, E.; Adachi, O.; Ameyama, M. Quinoprotein D-glucose dehydrogenase in Acinetobacetr calcoaceticus LMD 79.41: purification and characterization of the membrane-bound enzyme distinct from the soluble enzyme (1989), Antonie van Leeuwenhoek, 56, 63-72.
[Matsushita 1986] Matsushita, K.; Shinagawa, E.; Inoue, T.; Adachi, O.; Ameyama, M. Immunological evidence for two types of PQQ-dependent D-glucose dehydrogenase in bacterial membranes and the location of the enzyme in Escherichia coli (1986), FEMS Microbiol. Lett., 37, 141-144.
[Matsushita 1982a] Matsushita, K.; Ameyama, M. D-Glucose dehydrogenase from Pseudomonas fluorescens, membrane-bound (1982), Methods Enzymol., 89, 149-154.
[Matsushita 1982b] Matsushita, K.; Ohno, Y.; Shinagawa, E.; Adachi, O.; Ameyama, M. Membrane-bound, electron transport-linked, D-glucose dehydrogenase of Pseudomonas fluorescens. Interaction of the purified enzyme with ubiquinone or phospholipid (1982), Agric. Biol. Chem., 46, 1007-1011.
[Ameyama 1981] Ameyama, M.; Shinagawa, E.; Matsushita, K.; Adachi, O. L-Glucose dehydrogenase of Gluconobacter suboxydans: solubilization, purification and characterization (1981), Agric. Biol. Chem., 45, 851-861.
[Bernardelli 2001] Bernardelli, C.E.; Luna, M.F.; Galar, M.L.; Boiardi, J.L. Periplasmic PQQ-dependent glucose oxidation in free-living and symbiotic rhizobia (2001), Curr. Microbiol., 42, 310-315.
[Elias 2001] Elias, M.; Tanaka, M.; Sakai, M.; Toyama, H.; Matsushita, K.; Adachi, O.; Yamada, M. C-terminal periplasmic domain of Escherichia coli quinoprotein glucose dehydrogenase transfers electrons to ubiquinone (2001), J. Biol. Chem., 276, 48356-48361.
[Yamada 1993] Yamada, M.; Sumi, K.; Matsushita, K.; Adachi, O.; Yamada, Y. Topological analysis of quinoprotein glucose dehydrogenase in Escherichia coli and its ubiquinone-binding site (1993), J. Biol. Chem., 268, 12812-12817.
[Cozier 1999] Cozier, G.E.; Salleh, R.A.; Anthony, C. Characterization of the membrane quinoprotein glucose dehydrogenase from Escherichia coli and characterization of a site-directed mutant in which histidine-262 has been changed to tyrosine (1999), Biochem. J., 340, 639-647.
[Iswantini 2000] Iswantini, D.; Kano, K.; Ikeda, T. Kinetics and thermodynamics of activation of quinoprotein glucose dehydrogenase apoenzyme in vivo and catalytic activity of the activated enzyme in Escherichia coli cells (2000), Biochem. J., 350, 917-923.
[Igarashi 1999] Igarashi, S.; Ohtera, T.; Yoshida, H.; Witarto, A.B.; Sode, K. Construction and characterization of mutant water-soluble PQQ glucose dehydrogenases with altered K(m) values--site-directed mutagenesis studies on the putative active site (1999), Biochem. Biophys. Res. Commun., 264, 820-824.
[Olsthoorn 1996] Olsthoorn, A.J.J.; Duine, J.A. Production, characterization, and reconstitution of recombinant quinoprotein glucose dehydrogenase (soluble type; EC 1.1.99.17) apoenzyme of Acinetobacter calcoaceticus (1996), Arch. Biochem. Biophys., 336, 42-48.
[Oubrie 1999b] Oubrie, A.; Rozeboom, H.J.; Dijkstra, B.W. Active-site structure of the soluble quinoprotein glucose dehydrogenase complexed with methylhydrazine: A covalent cofactor-inhibitor complex (1999), Proc. Natl. Acad. Sci. USA, 96, 11787-11791.
[Sode 2002] Sode, K.; Igarashi, S.; Morimoto, A.; Yoshida, H. Construction of engineered water-soluble PQQ glucose dehydrogenase with improved substrate specificity (2002), Biocatal. Biotransform., 20, 405-412.
[Okuda 2004] Okuda, J.; Sode, K. PQQ glucose dehydrogenase with novel electron transfer ability (2004), Biochem. Biophys. Res. Commun., 314, 793-797.
[Ivanova 2003] Ivanova, E.V.; Ershov, A.Y.; Laurinavicius, V.; Meskus, R.; Ryabov, A.D. Comparative kinetic study of D-glucose oxidation by ruthenium(III) compounds catalyzed by FAD-dependent glucose oxidase and PQQ-dependent glucose dehydrogenase (2003), Biochemistry, 68, 407-415.
[Oubrie 2003] Oubrie, A. Structure and mechanism of soluble glucose dehydrogenase and other PQQ-dependent enzymes (2003), Biochim. Biophys. Acta, 1647, 143-151.
[Yamada 2003] Yamada, M.; Elias, M.D.; Matsushita, K.; Migita, C.T.; Adachi, O. Escherichia coli PQQ-containing quinoprotein glucose dehydrogenase: its structure comparison with other quinoproteins (2003), Biochim. Biophys. Acta, 1647, 185-192.
[James 2003] James, P.L.; Anthony, C. The metal ion in the active site of the membrane glucose dehydrogenase of Escherichia coli (2003), Biochim. Biophys. Acta, 1647, 200-205.
[Laurinavicius 2003] Laurinavicius, V.; Razumiene, J.; Kurtinaitiene, B.; Gureviciene, V.; Marcinkeviciene, L.; Bachmatova, I. Comparative characterization of soluble and membrane-bound PQQ-glucose dehydrogenases (2003), Biologia (Bratisl. ), 2, 31-34.
[Igarashi 2004a] Igarashi, S.; Hirokawa, T.; Sode, K. Engineering PQQ glucose dehydrogenase with improved substrate specificity. Site-directed mutagenesis studies on the active center of PQQ glucose dehydrogenase (2004), Biomol. Eng., 21, 81-89.
[Tanaka 2005] Tanaka, S.; Igarashi, S.; Ferri, S.; Sode, K. Increasing stability of water-soluble PQQ glucose dehydrogenase by increasing hydrophobic interaction at dimeric interface (2005), BMC Biochem., 6, 1.
[Yoshida 2002] Yoshida, H.; Araki, N.; Tomisaka, A.; Sode, K. Secretion of water soluble pyrroloquinoline quinone glucose dehydrogenase by recombinant Pichia pastoris (2002), Enzyme Microb. Technol., 30, 312-318.
[Reddy 2004] Reddy, S.Y.; Bruice, T.C. Mechanism of glucose oxidation by quinoprotein soluble glucose dehydrogenase: insights from molecular dynamics studies (2004), J. Am. Chem. Soc., 126, 2431-2438.
[Igarashi 2004b] Igarashi, S.; Sode, K. Construction and characterization of heterodimeric soluble quinoprotein glucose dehydrogenase (2004), J. Biochem. Biophys. Methods, 61, 331-338.
[Southall 2006] Southall, S.M.; Doel, J.J.; Richardson, D.J.; Oubrie, A. Soluble aldose sugar dehydrogenase from Escherichia coli: a highly exposed active site conferring broad substrate specificity (2006), J. Biol. Chem., 281, 30650-30659.
[Mustafa 2008a] Mustafa, G.; Ishikawa, Y.; Kobayashi, K.; Migita, C.T.; Elias, M.; Nakamura, S.; Tagawa, S.; Yamada, M. Amino acid residues interacting both with the bound quinone and coenzyme, pyrroloquinoline quinone, in Escherichia coli membrane-bound glucose dehydrogenase (2008), J. Biol. Chem., 283, 22215-22221.
[Buch 2008] Buch, A.; Archana, G.; Naresh Kumar, G. Metabolic channeling of glucose towards gluconate in phosphate-solubilizing Pseudomonas aeruginosa P4 under phosphorus deficiency (2008), Res. Microbiol., 159, 635-642.
[Mustafa 2008b] Mustafa, G.; Ishikawa, Y.; Kobayashi, K.; Migita, C.T.; Tagawa, S.; Yamada, M. Function of a bound ubiquinone in Escherichia coli quinoprotein glucose dehydrogenase (2008), Biofactors, 32, 23-29.
[Bernardelli 2008] Bernardelli, C.; Luna, M.; Galar, M.; Boiardi, J. Symbiotic phenotype of a membrane-bound glucose dehydrogenase mutant of Sinorhizobium meliloti (2008), Plant Soil, 313, 217-225.
[Sakuraba 2010] Sakuraba, H.; Yokono, K.; Yoneda, K.; Watanabe, A.; Asada, Y.; Satomura, T.; Yabutani, T.; Motonaka, J.; Ohshima, T. Catalytic properties and crystal structure of quinoprotein aldose sugar dehydrogenase from hyperthermophilic archaeon Pyrobaculum aerophilum (2010), Arch. Biochem. Biophys., 502, 81-88.
[Sashidhar 2010] Sashidhar, B.; Inampudi, K.K.; Guruprasad, L.; Kondreddy, A.; Gopinath, K.; Podile, A.R. Highly conserved Asp-204 and Gly-776 are important for activity of the quinoprotein glucose dehydrogenase of Escherichia coli and for mineral phosphate solubilization (2010), J. Mol. Microbiol. Biotechnol., 18, 109-119.
[Hofer 2011] Hofer, M.; Boensch, K.; Greiner-Stoeffele, T.; Ballschmiter, M. Characterization and engineering of a novel pyrroloquinoline quinone dependent glucose dehydrogenase from Sorangium cellulosum So ce56 (2011), Mol. Biotechnol., 47, 253-261.
[Fender 2012] Fender, J.E.; Bender, C.M.; Stella, N.A.; Lahr, R.M.; Kalivoda, E.J.; Shanks, R.M. Serratia marcescens quinoprotein glucose dehydrogenase activity mediates medium acidification and inhibition of prodigiosin production by glucose (2012), Appl. Environ. Microbiol., 78, 6225-6235.
[Meyer 2013] Meyer, M.; Schweiger, P.; Deppenmeier, U. Effects of membrane-bound glucose dehydrogenase overproduction on the respiratory chain of Gluconobacter oxydans (2013), Appl. Microbiol. Biotechnol., 97, 3457-3466.
[Yu 2012] Yu, Y.; Wei, P.; Zhu, X.; Huang, L.; Cai, J.; Xu, Z. High-level production of soluble pyrroloquinoline quinone-dependent glucose dehydrogenase in Escherichia coli (2012), Eng. Life Sci., 12, 574-582.
[Andreeva 2011] Andreeva, I.G.; Golubeva, L.I.; Kuvaeva, T.M.; Gak, E.R.; Katashkina, J.I.; Mashko, S.V. Identification of Pantoea ananatis gene encoding membrane pyrroloquinoline quinone (PQQ)-dependent glucose dehydrogenase and pqqABCDEF operon essential for PQQ biosynthesis (2011), FEMS Microbiol. Lett., 318, 55-60.
[Durand 2011] Durand, F.; Limoges, B.; Mano, N.; Mavre, F.; Miranda-Castro, R.; Saveant, J.M. Effect of substrate inhibition and cooperativity on the electrochemical responses of glucose dehydrogenase. Kinetic characterization of wild and mutant types (2011), J. Am. Chem. Soc., 133, 12801-12809.
[Stredansky 2013] Stredansky, M.; Monosik, R.; Mastihuba, V.; Sturdik, E. Monitoring of PQQ-dependent glucose dehydrogenase substrate specificity for its potential use in biocatalysis and bioanalysis (2013), Appl. Biochem. Biotechnol., 171, 1032-1041.
[An 2016] An, R.; Moe, L.A. Regulation of pyrroloquinoline quinone-dependent glucose dehydrogenase activity in the model rhizosphere-dwelling bacterium Pseudomonas putida KT2440 (2016), Appl. Environ. Microbiol., 82, 4955-4964.
[Babanova 2014] Babanova, S.; Matanovic, I.; Atanassov, P. Quinone-modified surfaces for enhanced enzyme-electrode interactions in pyrroloquinoline-quinone-dependent glucose dehydrogenase anodes (2014), ChemElectroChem, 1, 2017-2028.
[Xue 2015] Xue, Q.; Wei, Z.; Sun, W.; Cui, F.; Yu, S.; Zhou, Q.; Liu, J. 2-Keto-D-gluconate-yielding membrane-bound D-glucose dehydrogenase from Arthrobacter globiformis C224: purification and characterization (2015), Molecules, 20, 846-862.
[Sara-Paez 2015] Sara-Paez, M.; Contreras-Zentella, M.; Gomez-Manzo, S.; Gonzalez-Valdez, A.A.; Gasca-Licea, R.; Mendoza-Hernandez, G.; Escamilla, J.E.; Reyes-Vivas, H. Purification and characterization of the membrane-bound quinoprotein glucose dehydrogenase of Gluconacetobacter diazotrophicus PAL 5 (2015), Protein J., 34, 48-59.
[Kim 2016] Kim, H.; Wang, J.; Lee, J.; Park, A.; Park, H.; Jeon, S. Biochemical and structural characterization of quinoprotein aldose sugar dehydrogenase from Thermus thermophilus HJ6 Mutational analysis of Tyr156 in the substrate-binding site (2016), Arch. Biochem. Biophys., 608, 20-26 .
[Bharwad 2020] Bharwad, K.; Rajkumar, S. Modulation of PQQ-dependent glucose dehydrogenase (mGDH and sGDH) activity by succinate in phosphate solubilizing plant growth promoting Acinetobacter sp. SK2 (2020), 3 Biotech, 10, 5 .
[Lisdat 2020] Lisdat, F. PQQ-GDH - Structure, function and application in bioelectrochemistry (2020), Bioelectrochemistry, 134, 107496 .
[Oh 2020] Oh, Y.R.; Jang, Y.A.; Lee, S.S.; Kim, J.H.; Hong, S.H.; Han, J.J.; Eom, G.T. Enhancement of lactobionic acid productivity by homologous expression of quinoprotein glucose dehydrogenase in Pseudomonas taetrolens (2020), J. Agric. Food Chem., 68, 12336-12344 .